citraconic acid
Danio rerio, Comparative Toxicogenomics Database, MeSH C073341

Effects on cell and tissue processes:
- [Cadmium affects metabolic process] which results in increased abundance of citraconic acid, in Intestines (PMID 39288879)
- [[Cadmium co-treated with [Polypropylenes results in increased abundance of Microplastics]] affects metabolic process] which results in increased abundance of citraconic acid, in Intestines (PMID 39288879)
